Organism: Homo sapiens
Source: UniProt family, subfamily

Members (4):
HOXA4, HOXB4, HOXC4, HOXD4

Category: Deformed